[125I]astressin
Type: peptide

Targets:
1. CRF1 receptor [CRHR1] (antagonist; pKd 9.2-9.3; human; PMID 15450949, 11123370)
2. CRF2 receptor [CRHR2] (antagonist; pKi 9.6-9.7; human; PMID 15450949, 11123370)